beta-glucan degradation locus of Bacteroides ovatus (PUL0528)

Experimentally studied polysaccharide utilization locus (dbCAN-PUL).
Substrate: beta-glucan
Direction: degradation
Organism: Bacteroides ovatus
Genome: NZ_CP012938.1, 3918991-3935883
Loci: Bovatus_03146-Bovatus_03153
Evidence: microarray, qPCR
PMID: 22205877
CAZyme families: GH16_3,GH3
Paper: Recognition and degradation of plant cell wall polysaccharides by two human gut symbionts. 22205877, PLoS Biol. 2011 Dec;9(12):e1001221. doi: 10.1371/journal.pbio.1001221. Epub 2011 Dec 20.

Symbiotic bacteria inhabiting the human gut have evolved under intense pressure to utilize complex carbohydrates, primarily plant cell wall glycans in our diets. These polysaccharides are not digested by human enzymes, but are processed to absorbable short chain fatty acids by gut bacteria. The Bacteroidetes, one of two dominant bacterial phyla in the adult gut, possess broad glycan-degrading abilities. These species use a series of membrane protein complexes, termed Sus-like systems, for catabolism of many complex carbohydrates. However, the role of these systems in degrading the chemically diverse repertoire of plant cell wall glycans remains unknown. Here we show that two closely related human gut Bacteroides, B. thetaiotaomicron and B. ovatus, are capable of utilizing nearly all of the major plant and host glycans, including rhamnogalacturonan II, a highly complex polymer thought to be recalcitrant to microbial degradation. Transcriptional profiling and gene inactivation experiments revealed the identity and specificity of the polysaccharide utilization loci (PULs) that encode individual Sus-like systems that target various plant polysaccharides. Comparative genomic analysis indicated that B. ovatus possesses several unique PULs that enable degradation of hemicellulosic polysaccharides, a phenotype absent from B. thetaiotaomicron. In contrast, the B. thetaiotaomicron genome has been shaped by increased numbers of PULs involved in metabolism of host mucin O-glycans, a phenotype that is undetectable in B. ovatus. Binding studies of the purified sensor domains of PUL-associated hybrid two-component systems in conjunction with transcriptional analyses demonstrate that complex oligosaccharides provide the regulatory cues that induce PUL activation and that each PUL is highly specific for a defined cell wall polymer. These results provide a view of how these species have diverged into different carbohydrate niches by evolving genes that target unique suites of available polysaccharides, a theme that likely applies to disparate bacteria from the gut and other habitats.

Genes in order:

Bovatus_RS15280, 1-2403 (+): CAZyme, GH3
Bovatus_RS15285, 2901-6872 (+): transcription factor, HTH_AraC,HTH_AraC,DBD-SUPERFAMILY + 0036286,DBD-SUPERFAMILY + 0035607
Bovatus_RS15290, 7491-8306 (+): CAZyme, GH16_3
Bovatus_RS15295, 8327-11515 (+): transporter, TC 1.B.14.6.2
Bovatus_RS15300, 11527-13203 (+): transporter, TC 8.A.46.2.1
Bovatus_RS15305, 13224-14486 (+): hypothetical protein
Bovatus_RS15310, 14599-16893 (+): CAZyme, GH3